trans-caffeate degradation (aerobic)

Organisms with evidence: Petroselinum crispum, Arabidopsis thaliana, Petunia x hybrida, Sphingomonas sp. SYK6
Source: MetaCyc
The source copy stores no step order; order and directions below are inferred from shared metabolites.

Identifier: PWY-8003
Pathway class: Phenylpropanoid Derivative Degradation
Expected taxonomic range: Bacteria

Reaction steps:
1. trans-caffeate + coenzyme A + ATP => (E)-caffeoyl-CoA + AMP + diphosphate (EC 6.2.1.12; RXN-1126)
   enzyme: trans-caffeate--CoA ligase [Petroselinum crispum], encoded by 4CL2 (P14913)
   enzyme: trans-caffeate coenzyme A ligase [Arabidopsis thaliana], encoded by 4CL1 (At1g51680)
   enzyme: trans-caffeate:CoA ligase [Petunia x hybrida], encoded by CNL (I3PB36); located in peroxisome
   enzyme: caffeate-CoA ligase, gene not recorded
   enzyme: caffeoyl-CoA synthetase [Sphingomonas sp. SYK6], encoded by ferA (Q8RR27)
   enzyme: caffeate coenzyme A ligase [Arabidopsis thaliana], encoded by 4CL2 (At3g21240)
2. (E)-caffeoyl-CoA + H2O => 3-(3,4-dihydroxyphenyl)-3-hydroxypropanoate (RXN-19743)
   enzyme: 4-coumaroyl-CoA hydratase [Sphingomonas sp. SYK6], encoded by ferB (Q8RR28)
3. 3-(3,4-dihydroxyphenyl)-3-hydroxypropanoate => 3,4-dihydroxybenzaldehyde + acetyl-CoA (RXN-19744)
   enzyme: 3,4-dihydroxybenzaldehyde synthase [Sphingomonas sp. SYK6], encoded by ferB (Q8RR28)
4. 3,4-dihydroxybenzaldehyde + NAD(P)+ + H2O => protocatechuate + NAD(P)H + 2 H+ (EC 1.2.1.67; RXN-19745)
   enzyme: 3,4-dihydroxybenzaldehyde dehydrogenase [Sphingomonas sp. SYK6], encoded by ligV (A2PZP3)

Genes (6): 4CL2, 4CL1, CNL, ferA, ferB, ligV
